YNCE0025C (SGD:S000006602)
GO-CAM causal activity model. Organism: Saccharomyces cerevisiae S288C.

Annotated activities:
- YNCE0025C acts in translational elongation [curator inference: PMID 9023104]
- YNCE0025C has triplet codon-amino acid adaptor activity [match to sequence model: PMID 9023104]
Other statements:
- YNCE0025C (located in cytosol) [curator inference: PMID 9023104]